MNXR191284: monocyclic monoterpene ketone monooxygenase

Reaction: dihydrocarvone + H(+) + O2 + NADPH = 4-isopropenyl-7-methyloxepan-2-one + NADP(+) + H2O
Mass and charge balanced.
EC numbers: 1.14.13.105 (monocyclic monoterpene ketone monooxygenase)

The same reaction in each source database:
- MetaCyc RXN-9390: a dihydrocarvone + NADPH + H+ + dioxygen => a 4-isopropenyl-7-methyloxepan-2-one + NADP+ + H2O
- Rhea 32435: dihydrocarvone + NADPH + O2 + H(+) = 4-isopropenyl-7-methyloxepan-2-one + NADP(+) + H2O
- ModelSEED rxn25537 (monocyclic monoterpene ketone monooxygenase; (-)-menthone,NADPH:oxygen oxidoreductase; 1-hydroxy-2-oxolimonene 1,2-monooxygenase; MMKMO; RXN-9390.c; dihydrocarvone 1,2-monooxygenase): NADPH + O2 + H+ + Dihydrocarvones = H2O + NADP + 4-isopropenyl-7-methyloxepan-2-one
